Organism: Xylella fastidiosa (strain Temecula1 / ATCC 700964)

Sub-pathway: L-homocysteine from S-adenosyl-L-homocysteine
Step 1 of 1: Adenosylhomocysteinase, gene ahcY (PD_0319), UniProt Q87EI8, EC 3.13.2.1
  S-adenosyl-L-homocysteine + H2O = L-homocysteine + adenosine [RHEA:21708]
  Cofactors: NAD(+)
  Location: Cytoplasm
  Evidence for the pathway: by sequence model

Pathway: L-homocysteine biosynthesis (amino-acid biosynthesis) in Xylella fastidiosa (strain Temecula1 / ATCC 700964).
